Curated chemical-gene interactions, Comparative Toxicogenomics Database
Organism: Homo sapiens

Interactions in context:
- the compound inhibits the reaction [phorbolol myristate acetate results in increased expression of PTGS2 mRNA] (PMID 19931518)

Compound: 3-caffeoyl-4-dicaffeoylquinic acid (MeSH C547325)
